MNXR97081: Deoxyadenosine transport via diffusion

Reaction: 2'-deoxyadenosine (MNXM625) [side 1] = 2'-deoxyadenosine (MNXM625) [side 2]
Mass and charge balanced. Transport between compartments.

The same reaction in each source database:
- BiGG DADNt4 (Deoxyadenosine transport via diffusion): Deoxyadenosine [cytosol] = Deoxyadenosine [extracellular]
- BiGG DADNtex (Deoxyadenosine transport via diffusion (extracellular to periplasm)): Deoxyadenosine [periplasm] = Deoxyadenosine [extracellular]
- BiGG EX_dad_2_e (Deoxyadenosine exchange): Deoxyadenosine [model boundary] = Deoxyadenosine [extracellular]
- Rhea 75691: 2'-deoxyadenosine(in) = 2'-deoxyadenosine(out)
- ModelSEED rxn08293 (deoxyadenosine transport via diffusion (extracellular to periplasm); DADNtex; EX_dad_2_e; deoxyadenosine transport via diffusion): Deoxyadenosine [inside] = Deoxyadenosine [outside]
- ModelSEED rxn10939 (TRANS-RXNAVI-26458.ce.brachyexp.DEOXYADENOSINE_DEOXYADENOSINE; EX_dad_2_e; deoxyadenosine transport via diffusion): Deoxyadenosine [outside] = Deoxyadenosine [inside]
- VMH DADNt4: 2-deoxyadenosine [extracellular] => 2-deoxyadenosine [cytosol]
- VMH DAD_2tex: 2-deoxyadenosine [extracellular] => 2-deoxyadenosine [periplasm]
